Regulon: yybP-ykoY regulon
Species: Lactobacillus acidophilus NCFM
Database: RegPrecise 3
Regulator family: RF00080
Regulog: yybP-ykoY - Lactobacillaceae
Regulator type: RNA regulatory element
Size: 2 genes in 2 operons
Method: comparative genomics reconstruction; positions are relative to the first gene's start codon

Regulated operons:
- atcL. Element: AATATACATATAGGG... at -166 (score 42.7). Genes: atcL (LBA1389): Calcium-transporting ATPase (EC 3.6.3.8).
- atcL. Element: AACTTGTCATAAGGG... at -144 (score 48.2). Genes: atcL (LBA0523): Calcium-transporting ATPase (EC 3.6.3.8).
